ADP-L-glycero-beta-D-manno-heptose:an alpha-Kdo-(2->4)-alpha-Kdo-(2->6)-[lipid A] 5-alpha-heptosyltransferase
KEGG reaction R13003

Equation
ADP-L-glycero-beta-D-manno-heptose + G00651 <=> ADP + G06499

Compounds
ADP (C00008, C10H15N5O10P2)
ADP-L-glycero-beta-D-manno-heptose (C06398, C17H27N5O16P2)

Enzymes
lipopolysaccharide heptosyltransferase I (EC 2.4.99.23)

Cross-references
RHEA: 74070
